RCN1: innate immunity interactions
Curated in InnateDB. Organism: Homo sapiens.

RNF2 interacts with RCN1 (physical association). coimmunoprecipitation, epithelial cell, prostate gland, PMID 24457600; affinity chromatography technology, PMID 24457600
SUZ12 interacts with RCN1 (physical association). anti bait coimmunoprecipitation, epithelial cell, prostate gland, PMID 24457600; affinity chromatography technology, PMID 24457600